lmnb2 (ZFIN:ZDB-GENE-990630-13)
GO-CAM causal activity model. Organism: Danio rerio.

Other statements:
- lmnb2 (located in nuclear envelope) [direct assay: PMID 18507824]